ribulose-1,5-bisphosphate 5-phosphatase
KEGG ortholog K26210
EC: 3.1.3.109

## Reactions catalysed
- D-Ribulose 1,5-bisphosphate + H2O <=> D-Ribulose 1-phosphate + Orthophosphate (R13090)

## Pathways
- Glyoxylate and dicarboxylate metabolism (map00630)
- Metabolic pathways (map01100)

## Modules
- Pentose bisphosphate pathway (nucleoside degradation), archaea, nucleoside/NMP => 3-PGA/glycerone phosphate (M00968)

## Functional classification
- Enzymes > 3. Hydrolases > 3.1  Acting on ester bonds > 3.1.3  Phosphoric-monoester hydrolases > 3.1.3.109  ribulose-1,5-bisphosphate 5-phosphatase

## Cross-references
- COG: COG1011

## References
- Sato T et al. A non-carboxylating pentose bisphosphate pathway in halophilic archaea. Commun Biol 5:1290 (2022) PMID:36434094
